Target: ACVR1+TGFBR1
Organism: Homo sapiens
Identifier: complex of P36897_Q04771

Regulation collected from pathway and interaction resources:
- TGFB1 (Transforming growth factor beta-1 proprotein) acts on ACVR1+TGFBR1 [DLRP, HPMR, ICELLNET; PMID 12809600, 29376829, 8235612]
- TGFB2 (Transforming growth factor beta-2 proprotein) acts on ACVR1+TGFBR1 [DLRP, HPMR, ICELLNET; PMID 11157754, 12809600, 29376829]
- TGFB3 (Transforming growth factor beta-3 proprotein) acts on ACVR1+TGFBR1 [DLRP, ICELLNET; PMID 29376829]

Intercellular roles and location: cell surface, intracellular, plasma membrane, plasma membrane transmembrane, receptor, transmembrane